UMP biosynthesis via de novo pathway in Ruminiclostridium cellulolyticum (strain ATCC 35319 / DSM 5812 / JCM 6584 / H10) (Clostridium cellulolyticum)

Class: Pyrimidine metabolism

Sub-pathway: (S)-dihydroorotate from bicarbonate
Step 2 of 3: Aspartate carbamoyltransferase catalytic subunit, gene pyrB (Ccel_0612), UniProt B8I769, EC 2.1.3.2
  carbamoyl phosphate + L-aspartate = N-carbamoyl-L-aspartate + phosphate + H(+) [RHEA:20013]
  Function: Catalyzes the condensation of carbamoyl phosphate and aspartate to form carbamoyl aspartate and inorganic phosphate, the committed step in the de novo pyrimidine nucleotide biosynthesis pathway.
  Evidence for the pathway: by sequence model
Step 3 of 3: Dihydroorotase, gene pyrC (Ccel_0613), UniProt B8I770, EC 3.5.2.3
  (S)-dihydroorotate + H2O = N-carbamoyl-L-aspartate + H(+) [RHEA:24296]
  Cofactors: Zn(2+)
  Evidence for the pathway: by sequence model
